Pathway figure: Pharmacological targeting of AhR to modulate ferroptosis in cancer and I/R injury
Paper: Potential role of AhR in ischemia-reperfusion injury and cancers: Focus on ferroptosis and lipid peroxidation signaling pathways (Review). Zhihong Liao, et al. Int J Mol Med. 2025 Oct;56(4). PMC12339175, F5
Possible Homo sapiens genes, matched automatically to the figure's text: AHR, ARNT, HMOX1, IDO1, SLC7A11, ALDH1A3, ATF4, NQO1

Caption: Pharmacological targeting of AhR to modulate ferroptosis in cancer and I/R injury. AhR ligands regulate lipid peroxidation and ferroptosis through different molecular axes, demonstrating environment-dependent therapeutic potential. In parenchymal organs, such as the heart, liver and kidneys, AhR antagonists CH223191 and SR1 alleviate I/R injury by inhibiting the iron-stimulating pathway: CH223191 downregulates CYP1A-driven ROS amplification and COX-2-mediated inflammatory signals, while SR1 inhibits HMOX1-dependent iron release and IDO1-induced oxidative stress, jointly maintaining the redox balance of cells. In tumors, AhR is pharmacologically regulated through AhR ligands, such as aminoflavone, ITE, SR1 and CH223191, thereby influencing key molecules in various lipid peroxidation and ferroptosis processes, and further inducing ferroptosis in tumor cells or enhancing their sensitivity to erastin. This is expected to eliminate tumor cells, alleviate tumor progression and enhance the anti-tumor efficacy of iron deposition inducers. AhR, aryl hydrocarbon receptor; HMOX1, heme oxygenase 1; IDO1, indoleamine 2,3-dioxygenase 1; ROS, reactive oxygen species; COX-2, cyclooxygenase-2; TCDD, 2,3,7,8-tetrachlorodibenzo-p-dioxin; NQO1, NAD(P)H dehydrogenase [quinone] 1; GST, glutathione S-transferase; UGT1A1, UDP-glucuronosyltransferase 1-1
